Reaction: formaldehyde + hydroxyacetone + H(+) + (2S)-3-(1H-indol-3-yl)-2-isocyanopropanoate + phosphate + H2O = D-ribulose 5-phosphate + L-tryptophan
Mass and charge balanced.

The same reaction in each source database:
- KEGG: L-Tryptophan + D-Ribulose 5-phosphate <=> (2S)-3-(1H-Indol-3-yl)-2-isocyanopropanoate + Hydroxyacetone + Formaldehyde + Orthophosphate + H2O
- MetaCyc: L-tryptophan + D-ribulose 5-phosphate => (2S)-3-(1H-indol-3-yl)-2-isocyanopropanoate + hydroxyacetone + phosphate + formaldehyde + H2O + H+
- Rhea: D-ribulose 5-phosphate + L-tryptophan = (2S)-3-(1H-indol-3-yl)-2-isocyanopropanoate + hydroxyacetone + formaldehyde + phosphate + H2O + H(+)

Names: L-tryptophan:D-ribulose-5-phosphate lyase (isonitrile-forming); L-tryptophan isonitrile synthase
EC numbers: 4.1.99.25 (L-tryptophan isonitrile synthase)
Source identifiers: KEGG R12151, MetaCyc RXN-19264, Rhea 56696
MetaNetX MNXR170768
